H3SbO3 (cpd26384) in ModelSEED biochemistry

formula H3O3Sb, charge 0, mass 176.0; SMILES [OH][Sb]([OH])[OH]; InChIKey SZOADBKOANDULT-UHFFFAOYSA-N

Synonyms: Sb(OH)3; antimonous acid; stiborous acid; trihydroxyantimonite

MetaCyc CPD0-2039

Formed in:
- H2O [inside] + ATP [inside] + H3SbO3 [inside] => ADP [inside] + Phosphate [inside] + H+ [inside] + H3SbO3 [outside] (rxn58595)
- H3SbO3 [outside] <=> H3SbO3 [inside] (rxn58794)
- H+ [outside] + H3SbO3 [inside] <=> H+ [inside] + H3SbO3 [outside] (rxn58863)
- Antimonite => H3SbO3 (rxn60714)